ZNF302
Organism: Homo sapiens
Identifier: Q9NR11
Protein name: Zinc finger protein 302

Regulation collected from pathway and interaction resources:
MYC (Myc proto-oncogene protein) inhibits ZNF302 [SPIKE; PMID 17093053]
STAT1 (Signal transducer and activator of transcription 1-alpha/beta) induces transcription of ZNF302 [DoRothEA-A, ENCODE-proximal, HOCOMOCO, JASPAR, KEGG, PAZAR, DoRothEA confidence A; PMID 19122651]

Intercellular roles and location: intracellular